Target: Interleukin-2 receptor
Class: catalytic receptor
Family: IL-2 receptor family
Subunits: Interleukin-2 receptor subunit α|Interleukin-2 receptor subunit β|Interleukin-2 receptor subunit γ

Ligands:
1. Endogenous: IL-2 [IL2] (agonist; human)
2. Endogenous: IL-1 receptor antagonist [IL1RN] (antagonist; human)
3. AF12198 (antagonist, selective; human; PMID 8940020)
4. Ro26-4550 (antagonist; human)